# light-harvesting complex I chlorophyll a/b binding protein 5
KEGG ortholog K08911
Symbol: LHCA5

## Pathways
Photosynthesis - antenna proteins (map00196)
Metabolic pathways (map01100)

## Functional classification
KEGG Orthology (KO) > Brite Hierarchies > Protein families: metabolism > Photosynthesis proteins
Photosynthesis proteins > Antenna proteins > Light-harvesting chlorophyll-protein complex (LHC) - Plant, Green alga [OT] > LHCI

## Genes in model organisms
Arabidopsis thaliana (thale cress): Lhca5
Oryza sativa japonica (Japanese rice): 4330828

## References
Storf S et al. Pigment binding, fluorescence properties, and oligomerization behavior of Lhca5, a novel light-harvesting protein. J Biol Chem 280:5163-8 (2005) doi:10.1074/jbc.M411248200
